THO2 (SGD:S000005083)
GO-CAM causal activity model. Organism: Saccharomyces cerevisiae S288C.

Annotated activities:
- THO2 has mRNA binding [PMID 23222640]
- THO2 acts in mRNA 3'-end processing [PMID 18614048]
- THO2 acts in cytoplasmic stress granule assembly (part of cellular response to azide) [PMID 27251550]
- THO2 acts in positive regulation of transcription by RNA polymerase I [PMID 26663077]
- THO2 acts in transcription-coupled nucleotide-excision repair [PMID 17537816]
- THO2 acts in transcription elongation by RNA polymerase II [PMID 12093753]
- THO2 acts in DNA recombination [PMID 11060033]
- THO2 acts in positive regulation of transcription elongation by RNA polymerase I [PMID 26663077]
- THO2 acts in mRNA export from nucleus [PMID 11979277]
- THO2 has nucleic acid binding [PMID 12093753]
Other statements:
- THO2 (located in chromosome, telomeric region) [PMID 24084588]
- THO2 (located in nucleus) [PMID 11139493]
- THO2 (part of THO complex part of transcription export complex) [PMID 11979277]
- THO2 (part of nucleoplasmic THO complex) [PMID 11060033]